Regulator: DHRS9
Type: protein
Organism: Homo sapiens
Identifier: Q9BPW9
Protein name: Dehydrogenase/reductase SDR family member 9

Targets:
- DHRS9 up-regulates the quantity of retinal (small molecule) by chemical modification. PMID 21621639
- DHRS9 down-regulates the quantity of retinol (small molecule) by chemical modification. PMID 21621639